(R)-pantothenate biosynthesis in Chlorobium limicola (strain DSM 245 / NBRC 103803 / 6330)

Class: Cofactor biosynthesis

Sub-pathway: (R)-pantoate from 3-methyl-2-oxobutanoate
Step 1 of 2: 3-methyl-2-oxobutanoate hydroxymethyltransferase, gene panB (Clim_1526), UniProt B3EDF1, EC 2.1.2.11
  (6R)-5,10-methylene-5,6,7,8-tetrahydrofolate + 3-methyl-2-oxobutanoate + H2O = 2-dehydropantoate + (6S)-5,6,7,8-tetrahydrofolate [RHEA:11824]
  Cofactors: Mg(2+)
  Location: Cytoplasm
  Evidence for the pathway: by sequence model

Sub-pathway: beta-alanine from L-aspartate
Step 1 of 1: Aspartate 1-decarboxylase, gene panD (Clim_0310), UniProt B3EFC1, EC 4.1.1.11
  L-aspartate + H(+) = beta-alanine + CO2 [RHEA:19497]
  Cofactors: pyruvate
  Location: Cytoplasm
  Evidence for the pathway: by sequence model

Sub-pathway: (R)-pantothenate from (R)-pantoate and beta-alanine
Step 1 of 1: Pantothenate synthetase, gene panC (Clim_0600), UniProt B3EH07, EC 6.3.2.1
  (R)-pantoate + beta-alanine + ATP = (R)-pantothenate + AMP + diphosphate + H(+) [RHEA:10912]
  Location: Cytoplasm
  Function: Catalyzes the condensation of pantoate with beta-alanine in an ATP-dependent reaction via a pantoyl-adenylate intermediate.
  Evidence for the pathway: by sequence model
